Pathway figure: Predicting Kinase Activity in Angiotensin Receptor Phosphoproteomes Based on Sequence-Motifs and Interactions
Paper: Predicting Kinase Activity in Angiotensin Receptor Phosphoproteomes Based on Sequence-Motifs and Interactions. Rikke Bøgebo, et al. PLoS One. 2014;9(4):e94672. PMC3983226, F1
Automatic matches of the figure's words to Homo sapiens gene names (unchecked): AR, BAD, ELK1

Caption: The angiotensin II signalling pathway can signal through G-protein dependent and G-protein independent pathways. The angiotensin receptor (AT1aR) is phosphorylated upon stimulation and G-proteins activated, which leads to an increase in IP3, intracellular calcium and diacyglycerol, which activates the signalling cascade involving several kinases e.g. PKC, MAPK and PKD. Phosphorylation of the receptor also leads to the recruitment of G-protein coupled receptor kinases and β-arrestin, and ultimately to internalisation of the receptor. Internalisation of the receptor yields the second wave of signalling, and has been associated with some of the positive effects of angiotensin II signalling in the cardiac setting.
